Compound: 4-Hydroxymethylsalicylate
KEGG compound C14109
Also called: 2-Hydroxy-4-hydroxymethylbenzoic acid

[Properties]
* Formula: C8H8O4
* Exact mass: 168.0423
* Mol weight: 168.15

[Reactions]
* 4-Hydroxymethylsalicylaldehyde + NAD+ + H2O <=> 4-Hydroxymethylsalicylate + NADH + H+ (R06935, EC 1.2.1.-)
* 4-Hydroxymethylsalicylate + Oxygen + NADH + H+ <=> 4-Hydroxymethylcatechol + NAD+ + H2O + CO2 (R06936, EC 1.14.13.1)

[Pathways]
* Naphthalene degradation (map00626)
* Microbial metabolism in diverse environments (map01120)

[Cross-references]
* CAS: 106420-93-3
* PubChem: 854345
* ChEBI: 20415
* J-GLOBAL: J2.787.883K
